Ligand: santacruzamate A
Type: synthetic organic

Targets:
histone deacetylase 2 [HDAC2] (inhibitor, inhibition; pIC50 9.9; human; PMID 24164245)
histone deacetylase 4 [HDAC4] (inhibitor, inhibition; pIC50 6.0; human; PMID 24164245)
histone deacetylase 6 [HDAC6] (inhibitor, inhibition; pIC50 6.4; human; PMID 24164245)